Regulon: IlvY regulon
Organism: Edwardsiella tarda EIB202
Source: RegPrecise 3
Regulator type: Transcription factor
Regulation mode: repressor (activator)
Size: 2 genes in 2 operons
Method: comparative genomics reconstruction; positions are relative to the first gene's start codon
Biological process: Branched-chain amino acid biosynthesis
Effector: 2-Acetolactate
Regulator family: LysR
Regulator locus tag: ETAE_0093
Regulog: IlvY - Enterobacteriales

Regulated operons:
- ilvY. Sites: GTTGCTTAAATTGATAT at -68 (score 4.6); ATTGCGTATTTTGCAAC at -37 (score 4.9). Genes: ilvY (ETAE_0093): transcriptional activator IlvY.
- ilvC. Sites: GTTGCAAAATACGCAAT at -178 (score 4.9); ATATCAATTTAAGCAAC at -147 (score 4.6). Genes: ilvC (ETAE_0094): ketol-acid reductoisomerase.
